The CAM pathway (adapted from Groot Crego et al
Divergent Transcriptional Architectures Beyond Core CAM Genes in Facultative and Constitutive CAM Species in Tillandsia L. Clara Groot‐Crego, et al. Mol Ecol. 2026 Mar 19;35(6). PMC13000999, F9

Schematic of the CAM pathway (adapted from Groot Crego et al. 2024), with an overview of CAM‐related gene expression in standard watering and water‐limiting conditions in Tillandsia vanhyningii and T. leiboldiana. Enzymes are shown in boxes, while pathway products are bold outside boxes. Enzymatic members of CAM metabolism pathways are shown in orange, while stomatal and circadian regulators are highlighted in yellow. Stomatal regulators are on the left outside the cell and circadian regulators on the right. Symbols indicate whether genes were DE in this study in timewise comparisons (clock symbol) or between watering regimes (watering can symbol). The colour of the symbol indicates in which species the differential expression was detected, while a gradient of both colours indicates DE in both. ‘Different homologues’ indicates that the species show CAM‐like expression in distinct homologues of a gene family underlying the enzyme. ‘Shared expression’ indicates high similarity in expression pattern between species across conditions. ARF, auxin response factor; CA, carbonic anhydrase; GI, protein GIGANTEA; LHY, late elongated hypocotyl; MDH, malate dehydrogenase; PEPC, phosphoenolpyruvate carboxylase; PEPCK, phosphoenolpyruvate carboxykinase; PPCK, phosphoenolpyruvate carboxylase kinase; RVE1, REVEILLE 1; SLAC1, slow‐type anion channel 1; SUT1, sucrose transporter 1

Possible Homo sapiens genes, matched automatically to the figure's text: PCK1, PCK2
